Reaction: L-glutamine hydroxamate + ADP + phosphate = ATP + hydroxylamine + L-glutamate
Mass and charge balanced.
Compounds:
- L-glutamine hydroxamate (MNXM147132; chebi:85433), C5H10N2O4, charge 0, SMILES [NH3+][C@@H](CCC(=O)NO)C(=O)[O-]
- ADP (MNXM40333; chebi:456216), C10H12N5O10P2, charge -3, SMILES NC1=NC=NC2=C1N=CN2[C@@H]1O[C@H](COP(=O)([O-])OP(=O)([O-])[O-])[C@@H](O)[C@H]1O
- phosphate (MNXM9; chebi:43474), HO4P, charge -2, SMILES [H]OP(=O)([O-])[O-]
- ATP (MNXM3; chebi:30616), C10H12N5O13P3, charge -4, SMILES NC1=NC=NC2=C1N=CN2[C@@H]1O[C@H](COP(=O)([O-])OP(=O)([O-])OP(=O)([O-])[O-])[C@@H](O)[C@H]1O
- hydroxylamine (MNXM730229; chebi:15429), H3NO, charge 0, SMILES [H]ON([H])[H]
- L-glutamate (MNXM741173; chebi:29985), C5H8NO4, charge -1, SMILES [NH3+][C@@H](CCC(=O)[O-])C(=O)[O-]

The same reaction in each source database:
- Rhea: hydroxylamine + L-glutamate + ATP = L-glutamine hydroxamate + ADP + phosphate
- SABIO-RK: ATP + L-Glutamate + Hydroxylamine = ADP + Phosphate + L-gamma-Glutamyl hydroxamate

Names: glutamine synthetase
EC numbers: 6.3.1.2 (glutamine synthetase)
Source identifiers: Rhea 45804, SABIO-RK 13677
MetaNetX MNXR132230
